Mcoln1 (MGI:MGI:1890498)
GO-CAM causal activity model. Organism: Mus musculus.

Annotated activities:
- Mcoln1 acts causally upstream of or within endosomal transport [sequence orthology: PMID 11897010]
- Mcoln1 acts causally upstream of or within autophagosome maturation (occurs in neuron) [mutant phenotype: PMID 20600908]
- Mcoln1 has monoatomic cation channel activity [sequence orthology: PMID 11897010]
Other statements:
- Mcoln1 (located in late endosome) [sequence orthology: PMID 11897010]
- Mcoln1 (located in membrane) [sequence orthology: PMID 11897010]
- Mcoln1 (part of signaling receptor complex) [sequence orthology: PMID 23382219]